# suppressor APC domain-containing protein 2
KEGG ortholog K27928
Symbol: SAPCD2

## Functional classification
KEGG Orthology (KO) > Brite Hierarchies > Protein families: genetic information processing > Chromosome and associated proteins
Chromosome and associated proteins > Eukaryotic type > Centrosome formation proteins > Spindle formation proteins

## Genes in model organisms
Homo sapiens (human): SAPCD2
Mus musculus (house mouse): Sapcd2
Drosophila melanogaster (fruit fly): CG3880
Rattus norvegicus (rat): Sapcd2
Danio rerio (zebrafish): sapcd2

## References
Chiu CWN et al. SAPCD2 Controls Spindle Orientation and Asymmetric Divisions by Negatively Regulating the Galphai-LGN-NuMA Ternary Complex. Dev Cell 36:50-62 (2016) PMID:26766442
Xu X et al. Identification and characterization of a novel p42.3 gene as tumor-specific and mitosis phase-dependent expression in gastric cancer. Oncogene 26:7371-9 (2007) PMID:17525738
